ModelSEED biochemistry: compounds

methyl paraoxon (cpd46609): formula C8H10NO6P, charge 0, mass 247.144; SMILES COP(=O)(OC)Oc1ccc([N+](=O)[O-])cc1; InChIKey BAFQDKPJKOLXFZ-UHFFFAOYSA-N; synonyms O,O-dimethyl-O-p-nitrophenylphosphoric acid; dimethyl paraoxon; dimethyl-p-nitrophenyl phosphate; phosphoric acid dimethyl 4-nitrophenyl ester; MetaCyc CPD-22355
dichloroacetyl-[acp] (cpd46610): formula C13H21Cl2N2O8PRS, charge -2; SMILES *[NH2+][C@@H](COP(=O)([O-])OCC(C)(C)[C@@H](O)C(=O)NCCC(=O)NCCSC(=O)C(Cl)Cl)C(*)=O; MetaCyc CPD-21788; reaction: dichloroacetyl-[acp] + (1R,2R)-2-amino-1-(4-aminophenyl)propane-1,3-diol <=> ACP + alpha-N-dichloroacetyl-p-aminophenylserinol (rxn57724)
4,6-dichloro-2-methylphenol (cpd46611): formula C7H6Cl2O, charge 0, mass 177.03; SMILES Cc1cc(Cl)cc(Cl)c1O; InChIKey WJQZZLQMLJPKQH-UHFFFAOYSA-N; synonyms 4,6-dichloro-O-cresol; MetaCyc CPD-24078; reaction: 2 H+ + pyrrolomycin B <=> 4,6-dichloro-2-methylphenol + pyrrolomycin A (rxn59472)
6-deoxyhexose (cpd46612): MetaCyc B-HEX-1:5_6:D
3,4,5-trimethoxybenzoate (cpd46613): formula C10H11O5, charge -1, mass 211.194; SMILES COc1cc(C(=O)[O-])cc(OC)c1OC; InChIKey SJSOFNCYXJUNBT-UHFFFAOYSA-M; synonyms 5-methoxy-veratrate; 5-methoxy-veratric acid; eudesmic acid; gallic acid trimethyl ether; trimethylgallic acid; MetaCyc CPD-24801
veratrole (cpd46614): formula C8H10O2, charge 0, mass 138.166; SMILES COc1ccccc1OC; InChIKey ABDKAPXRBAPSQN-UHFFFAOYSA-N; synonyms 1,2-dimethoxybenzene; 2-methoxyanisole; O,O-dimethyl catechol; methyl guaiacol; pyrocatechol dimethyl ether; MetaCyc CPD-24802; reaction: H+ + veratrole + a [Co(I) methoxylated-aromatic-compound-specific corrinoid protein] <=> Guaiacol + a [methyl-Co(III) methoxylated-aromatic-compound-specific corrinoid protein] (rxn57764)
swertisin (cpd46615): formula C22H24O10, charge 0, mass 448.426; SMILES COC1=Cc2oc(-c3ccc(O)cc3)cc(=O)c2C(O)C1[C@@H]1O[C@H](CO)[C@@H](O)[C@H](O)[C@H]1O; InChIKey DYWRANWLKFWDDO-ZSTGZQTKSA-N; synonyms 5,4'-dihydroxy-7-methoxy-6-C-beta-D-glucopyranosyl flavonoside; 6-C-glucopyranosyl-7-O-methylapigenin; flavocommelitin; MetaCyc CPD-21622
aspulvinone G (cpd46620): formula C17H12O6, charge 0, mass 311.27; SMILES O=C1O/C(=C\c2ccc(O)cc2)C(=O)C1c1ccc(O)cc1O; InChIKey LYLYJIOHMZZUCM-AUWJEWJLSA-N; MetaCyc CPD-24557
isopentane (cpd46621): formula C5H12, charge 0, mass 72.15; SMILES CCC(C)C; InChIKey QWTDNUCVQCZILF-UHFFFAOYSA-N; synonyms 1,1,2-trimethylethane; 1,1-dimethylpropane; 2-methylbutane; isoamylhydride; MetaCyc CPD-22869
alpha-Kdo-(2->4)-alpha-Kdo-(2->6)-(27-hydroxyoctacosanoyl)-lipid IVA (Brucella) (cpd46622): formula C112H204N4O37P2, charge -6, mass 2260.796; SMILES CCCCCCCCCCCCC[C@@H](O)CC(=O)N[C@H]1[C@H](O)[C@@H](CO[C@@H]2O[C@H](CO[C@]3(C(=O)[O-])C[C@@H](O[C@]4(C(=O)[O-])C[C@@H](O)[C@@H](O)[C@@H]([C@H](O)CO)O4)[C@@H](O)[C@@H]([C@H](O)CO)O3)[C@@H](OP(=O)([O-])[O-])[C@H](NC(=O)C[C@@H](CCCCCCCCCCCCC)OC(=O)CCCCCCCCCCCCCCCCCCCCCCCCCC(C)O)[C@H]2NC(=O)C[C@H](O)CCCCCCCCC)O[C@H](OP(=O)([O-])[O-])[C@@H]1NC(=O)C[C@H](O)CCCCCCCCC; InChIKey GHEZCHSIUKPBTH-ZENBHOHMSA-H; MetaCyc CPD2B4Q-30; reaction: H+ + alpha-Kdo-(2->4)-alpha-Kdo-(2->6)-lipid IVA (Brucella) + a 27-hydroxyoctacosanoyl-[acp] <=> ACP + alpha-Kdo-(2->4)-alpha-Kdo-(2->6)-(27-hydroxyoctacosanoyl)-lipid IVA (Brucella) (rxn57911)
ochratoxin alpha (cpd46627): formula C11H8ClO5, charge -1, mass 255.634; SMILES C[C@@H]1Cc2c(Cl)cc(C(=O)[O-])c(O)c2C(=O)O1; InChIKey OSFWJKYWJMZKSM-SCSAIBSYSA-M; synonyms (3R)-5-chloro-8-hydroxy-3-methyl-1-oxo-3,4-dihydro-1H-2-benzopyran-7-carboxylate; MetaCyc CPD-22713; reaction: H2O + Ochratoxin A <=> L-Phenylalanine + ochratoxin alpha (rxn58414)
beta-D-Fucf-(1->3)-beta-6DManHep-(1->3)-beta-D-Fucf-(1->3)-beta-6DManHep-(1->3)-alpha-D-GlcNAc-PP-undecaprenol (cpd46628): formula C89H147NO30P2, charge -2, mass 1773.076; SMILES CC(=O)N[C@H]1[C@@H](OP(=O)([O-])OP(=O)([O-])OC/C=C(/C)CC/C=C(/C)CC/C=C(/C)CC/C=C(/C)CC/C=C(/C)CC/C=C(/C)CC/C=C(/C)CC/C=C(/C)CC/C=C(\C)CC/C=C(\C)CCC=C(C)C)O[C@H](CO)[C@@H](O)[C@@H]1O[C@@H]1O[C@H](CCO)[C@@H](O)[C@H](O[C@@H]2O[C@@H](C(C)O)[C@H](O[C@@H]3O[C@H](CCO)[C@@H](O)[C@H](O[C@@H]4O[C@@H](C(C)O)[C@H](O)[C@H]4O)[C@@H]3O)[C@H]2O)[C@@H]1O; InChIKey YNIGJXKGLITDIX-UEEXUFBMSA-L; synonyms beta-D-fucofuranosyl-(1->3)-beta-6-deoxy-D-manno-heptosyl-(1->3)-beta-D-fucofuranosyl-(1->3)-beta-6-deoxy-D-manno-heptosyl-(1->3)-N-acetyl-alpha-D-glucosaminyl-diphospho-ditrans,octacis-undecaprenol; MetaCyc CPD-24307; reaction: dTDP-D-beta-fucofuranose + beta-6DManHep-(1->3)-beta-D-Fucf-(1->3)-beta-6DManHep-(1->3)-alpha-D-GlcNAc-PP-undecaprenol <=> H+ + dTDP + beta-D-Fucf-(1->3)-beta-6DManHep-(1->3)-beta-D-Fucf-(1->3)-beta-6DManHep-(1->3)-alpha-D-GlcNAc-PP-undecaprenol (rxn60719)
2',3',4',5',6'-pentafluoroacetophenone (cpd46630): formula C8H3F5O, charge 0, mass 210.103; SMILES CC(=O)c1c(F)c(F)c(F)c(F)c1F; InChIKey FBGHCYZBCMDEOX-UHFFFAOYSA-N; synonyms 1-(perfluorophenyl)ethanone; MetaCyc CPD-25440
(1S)-1-(pentafluorophenyl)ethanol (cpd46631): formula C8H5F5O, charge 0, mass 212.119; SMILES C[C@H](O)c1c(F)c(F)c(F)c(F)c1F; InChIKey WYUNHWKTLDBPLE-REOHCLBHSA-N; MetaCyc CPD-25441
6-bromoisatin (cpd46632): formula C8H4BrNO2, charge 0, mass 226.029; SMILES O=C1Nc2cc(Br)ccc2C1=O; InChIKey HVPQMLZLINVIHW-UHFFFAOYSA-N; MetaCyc CPD-24357
6-monobromoindigo (cpd46634): formula C16H9BrN2O2, charge 0, mass 341.163; SMILES O=C1/C(=C2\Nc3cc(Br)ccc3C2=O)Nc2ccccc21; InChIKey PMUIAXBFQHYSSX-BUHFOSPRSA-N; synonyms 6-bromo-2-(3-hydroxy-1H-indol-2-yl)indol-3-one; 6-bromo-[2,2'-biindolinylidene]-3,3'-dione; 6-bromoindigotin; MetaCyc CPD-24350
6,6'-dibromoindirubin (cpd46635): formula C16H8Br2N2O2, charge 0, mass 420.059; SMILES O=C1Nc2cc(Br)ccc2/C1=C1/Nc2cc(Br)ccc2C1=O; InChIKey JCKVHZFGTVQBJM-YPKPFQOOSA-N; MetaCyc CPD-24358
2-isopropoxyphenol (cpd46639): formula C9H12O2, charge 0, mass 152.193; SMILES CC(C)Oc1ccccc1O; InChIKey ZNCUUYCDKVNVJH-UHFFFAOYSA-N; MetaCyc CPD-24545; reaction: H2O + H+ + Aprocarb => CO2 + Methanamine + 2-isopropoxyphenol (rxn59897)
ceramide E(C30:0)OdS(C18:0) (cpd46640): formula C66H127NO5, charge 0, mass 1014.733; SMILES CCCCC/C=C\C/C=C\CCCCCCCC(=O)OCCCCCCCCCCCCCCCCCCCCCCCCCCCCCC(=O)N[C@@H](CO)[C@H](O)CCCCCCCCCCCCCCC; InChIKey MQTCNSAXDVIJRQ-WQNRZITFSA-N; MetaCyc CPD-22056; reaction: Triglyceride + N-(30-hydroxytriacontanoyl)-sphinganine <=> Diacylglycerides + ceramide E(C30:0)OdS(C18:0) (rxn60197)
carvacrol 3-glucoside (cpd46642): formula C16H24O6, charge 0, mass 312.362; SMILES Cc1ccc(C(C)C)cc1O[C@@H]1O[C@H](CO)[C@@H](O)[C@H](O)[C@H]1O; InChIKey XURQNYQJIIMICH-IBEHDNSVSA-N; MetaCyc CPD-23479
N-caffeoyl O-methyltyramine (cpd46643): formula C18H19NO4, charge 0, mass 313.352; SMILES COc1ccc(CCNC(=O)/C=C/c2ccc(O)c(O)c2)cc1; InChIKey JRKPLTBLTYEYJJ-WEVVVXLNSA-N; synonyms Cuscuta propenamide 1; MetaCyc CPD-23480
chlorferone (cpd46644): formula C10H7ClO3, charge 0, mass 210.616; SMILES Cc1c(Cl)c(=O)oc2cc(O)ccc12; InChIKey ODZHLDRQCZXQFQ-UHFFFAOYSA-N; MetaCyc CPD-22345; reaction: H2O + Coumaphos => H+ + DETP + chlorferone (rxn60553)
glycolaldehyde dimer (cpd46645): formula C4H8O4, charge 0, mass 120.105; SMILES OC1COC(O)CO1; InChIKey ATFVTAOSZBVGHC-UHFFFAOYSA-N; synonyms 1,4-dioxane-2,5-diol; MetaCyc CPD-25830
lomaiviticin B (cpd46646): formula C52H52N4O20, charge 2, mass 1050.982; SMILES CC[C@]12O[C@]3(O)c4c(c(=[N+]=N)c5c(O)c6c(=O)ccc(=O)c6c(O)c45)[C@H](O[C@H]4C[C@H](OC)[C@@H](O)[C@H](C)O4)[C@]4(CC)O[C@](O)(c5c(c(=[N+]=N)c6c(O)c7c(=O)ccc(=O)c7c(O)c56)[C@@H]1O[C@H]1C[C@H](OC)[C@@H](O)[C@H](C)O1)[C@H]2[C@@H]43; InChIKey TVPHRJQBMQBZAV-RJEFGVBDSA-P; MetaCyc CPD-24761
succinprotocetrarate (cpd46648): formula C22H16O12, charge -2, mass 472.361; SMILES Cc1cc(O)c(C=O)c2c1C(=O)Oc1c(COC(=O)CCC(=O)[O-])c(O)c(C(=O)[O-])c(C)c1O2; InChIKey ROISWLBRDLJEFL-UHFFFAOYSA-L; synonyms succinprotocetraric acid; MetaCyc CPD-25043
alpha-D-digitoxopyranose (cpd46649): formula C6H12O4, charge 0, mass 148.158; SMILES C[C@H]1O[C@H](O)C[C@H](O)[C@@H]1O; InChIKey FDWRIIDFYSUTDP-DPYQTVNSSA-N; MetaCyc CPD-22606
physodate (cpd46650): formula C26H29O8, charge -1, mass 469.51; SMILES CCCCCC(=O)Cc1cc(O)cc2c1C(=O)Oc1cc(O)c(C(=O)[O-])c(CCCCC)c1O2; InChIKey KVTYWHGIZSCFLG-UHFFFAOYSA-M; synonyms physodic acid; MetaCyc CPD-25228
grayanate (cpd46651): formula C23H25O7, charge -1, mass 413.446; SMILES CCCCCCCc1c2c(cc(O)c1C(=O)[O-])OC(=O)c1c(C)cc(OC)cc1O2; InChIKey ADTVCAUSELVFML-UHFFFAOYSA-M; synonyms grayanic acid; MetaCyc CPD-25034; reaction: S-Adenosyl-L-methionine + 4-O-demethylgrayanate <=> S-Adenosyl-homocysteine + H+ + grayanate (rxn57881)
variolarate (cpd46652): formula C16H10O7, charge 0, mass 314.251; SMILES Cc1cc(O)cc2c1C(=O)Oc1cc3c(c(O)c1O2)C(=O)OC3; InChIKey LPUOVEFMUOQBFV-UHFFFAOYSA-N; synonyms variolaric acid; MetaCyc CPD-25225
scopulorate (cpd46653): formula C19H14O9, charge 0, mass 386.314; SMILES COc1cc(C)c2c(c1C=O)Oc1c(c(C)c(O)c3c1C(O)OC3=O)OC2=O; InChIKey SKCUFZLDTAYNBZ-UHFFFAOYSA-N; synonyms scopuloric acid; MetaCyc CPD-25222
beta-D-digitoxopyranose (cpd46654): formula C6H12O4, charge 0, mass 148.158; SMILES C[C@H]1O[C@@H](O)C[C@H](O)[C@@H]1O; InChIKey FDWRIIDFYSUTDP-JGWLITMVSA-N; MetaCyc CPD-22605
salazinate (cpd46655): formula C18H12O10, charge 0, mass 388.287; SMILES Cc1cc(O)c(C=O)c2c1C(=O)Oc1c(CO)c(O)c3c(c1O2)C(O)OC3=O; InChIKey QQTKVXCQLZIJPP-UHFFFAOYSA-N; synonyms salazinic acid; MetaCyc CPD-25219
fumarprotocetrarate (cpd46656): formula C22H14O12, charge -2, mass 470.345; SMILES Cc1cc(O)c(C=O)c2c1C(=O)Oc1c(COC(=O)/C=C/C(=O)[O-])c(O)c(C(=O)[O-])c(C)c1O2; InChIKey VEGGRTFDFMUBPD-ONEGZZNKSA-L; synonyms fumarprotocetraric acid; MetaCyc CPD-25044
depsidone (cpd46657): formula C13H8O3, charge 0, mass 212.204; SMILES O=C1Oc2ccccc2Oc2ccccc21; InChIKey YCJBWNIROIXYPD-UHFFFAOYSA-N; synonyms 11H-dibenzo[b,e][1,4]dioxepin-11-one; MetaCyc CPD-25035
conhypoprotocetrarate (cpd46658): formula C18H15O8, charge -1, mass 359.312; SMILES Cc1cc(O)c(C)c2c1C(=O)Oc1c(CO)c(O)c(C(=O)[O-])c(C)c1O2; InChIKey INMABPVEUVMMPG-UHFFFAOYSA-M; synonyms conhypoprotocetraric acid; MetaCyc CPD-25226
cryptostictate (cpd46659): formula C19H16O9, charge 0, mass 388.33; SMILES COc1cc(C)c2c(c1CO)Oc1c(c(C)c(O)c3c1C(O)OC3=O)OC2=O; InChIKey RXSMOJAAXFOGKM-UHFFFAOYSA-N; synonyms cryptostictic acid; MetaCyc CPD-25223
norstictate (cpd46660): formula C18H12O9, charge 0, mass 372.287; SMILES Cc1cc(O)c(C=O)c2c1C(=O)Oc1c(C)c(O)c3c(c1O2)C(O)OC3=O; InChIKey IEVVSJFLBYOUCJ-UHFFFAOYSA-N; synonyms norstictic acid; MetaCyc CPD-25220
protocetrarate (cpd46661): formula C18H13O9, charge -1, mass 373.295; SMILES Cc1cc(O)c(C=O)c2c1C(=O)Oc1c(CO)c(O)c(C(=O)[O-])c(C)c1O2; InChIKey VOXMONAUSQZPTP-UHFFFAOYSA-M; synonyms protocetraric acid; MetaCyc CPD-25217
gangaleoidin (cpd46664): formula C18H13Cl2O7, charge -1, mass 413.21; SMILES COC(=O)c1c(OC)cc2c(c1C)Oc1c(Cl)c([O-])c(Cl)c(C)c1C(=O)O2; InChIKey RPHAAJGBADUATP-UHFFFAOYSA-M; MetaCyc CPD-25227
peristictate (cpd46665): formula C19H13O10, charge -1, mass 402.314; SMILES COc1cc(C)c2c(c1C(=O)[O-])Oc1c(c(C)c(O)c3c1C(O)OC3=O)OC2=O; InChIKey HIPOOOQGJTVSMG-UHFFFAOYSA-M; synonyms peristictic acid; MetaCyc CPD-25224
connorstictate (cpd46666): formula C18H14O9, charge 0, mass 374.303; SMILES Cc1cc(O)c(CO)c2c1C(=O)Oc1c(C)c(O)c3c(c1O2)C(O)OC3=O; InChIKey JGHRZZSLOGDYOO-UHFFFAOYSA-N; synonyms connorstictic acid; MetaCyc CPD-25221
hypoprotocetrarate (cpd46667): formula C18H15O7, charge -1, mass 343.312; SMILES Cc1cc(O)c(C)c2c1C(=O)Oc1c(C)c(O)c(C(=O)[O-])c(C)c1O2; InChIKey CFPLLTGKDKZLIH-UHFFFAOYSA-M; synonyms hypoprotocetraric acid; MetaCyc CPD-25218
L-homocysteine thiolactone (cpd46668): formula C4H8NOS, charge 1, mass 118.173; SMILES [NH3+][C@H]1CCSC1=O; InChIKey KIWQWJKWBHZMDT-VKHMYHEASA-O; synonyms 3-aminothiolan-2-one; MetaCyc CPD-22841; reaction: H2O + L-homocysteine thiolactone => H+ + Homocysteine (rxn59819)
bis-(2-hydroxyethyl) terephthalate (cpd46669): formula C12H14O6, charge 0, mass 254.239; SMILES O=C(OCCO)c1ccc(C(=O)OCCO)cc1; InChIKey QPKOBORKPHRBPS-UHFFFAOYSA-N; synonyms 1,4-bis(2-hydroxyethyl) benzene-1,4-dicarboxylate; BHET; MetaCyc CPD-22500